Prkar2b, protein kinase, cAMP dependent regulatory, type II beta (Mus musculus)
============================================================

Lipid-related gene in the LIPID MAPS Proteome Database (LMP000396). Gene ID 19088. UniProt P31324.

Synonyms: AI451071; AW061005; PKARIIbeta; Pkarb2; RII(beta)
Alternate names: cAMP-dependent protein kinase type II-beta regulatory subunit
Map Location: 12 12 B1
Function: Regulatory subunit of the cAMP-dependent protein kinases involved in cAMP signaling in cells. Type II regulatory chains mediate membrane association by binding to anchoring proteins, including the MAP2 kinase.
Ptm: Phosphorylated by the activated catalytic chain. {ECO:0000269 PubMed:16452087, ECO:0000269 PubMed:17242355, ECO:0000269 PubMed:19131326}.
Similarity: Belongs to the cAMP-dependent kinase regulatory chain family. {ECO:0000305}.
Similarity: Contains 2 cyclic nucleotide-binding domains. {ECO:0000255 PROSITE-ProRule:PRU00060}.
Subcellular Location: Cytoplasm {ECO:0000250}. Cell membrane {ECO:0000250}. Note=Colocalizes with PJA2 in the cytoplasm and at the cell membrane. {ECO:0000250}.
Subunit: The inactive form of the enzyme is composed of two regulatory chains and two catalytic chains. Activation by cAMP produces two active catalytic monomers and a regulatory dimer that binds four cAMP molecules. Interacts with the phosphorylated form of PJA2 (By similarity). {ECO:0000250}.
Tissue Specificity: Four types of regulatory chains are found: I- alpha, I-beta, II-alpha, and II-beta. Their expression varies among tissues and is in some cases constitutive and in others inducible.
KEGG pathways: Apoptosis; Insulin signaling pathway
GO function: cAMP binding (IEA); cAMP-dependent protein kinase inhibitor activity (IEA); cAMP-dependent protein kinase regulator activity (IDA); protein kinase binding (IPI)
GO process: fatty acid metabolic process (IMP); learning (IMP); negative regulation of cAMP-dependent protein kinase activity (IEA)
GO component: cAMP-dependent protein kinase complex (IEA); centrosome (IEA); ciliary base (IDA); cytoplasm (IEA); dendritic shaft (IDA); dendritic spine (IDA); plasma membrane (IEA)
Domains: Cyclic nucleotide-binding domain; Cyclic nucleotide-binding, conserved site; Cyclic nucleotide-binding-like; Dimerization-anchoring domain of cAMP-dependent protein kinase, regulatory subunit; RmlC-like jelly roll fold; cAMP-dependent protein kinase regulatory subunit; cAMP/cGMP-dependent protein kinase